7,8-dihydroneopterin triphosphate biosynthesis in Burkholderia pseudomallei (strain 1710b)

Class: Cofactor biosynthesis

Sub-pathway: 7,8-dihydroneopterin triphosphate from GTP
Step 1 of 1: GTP cyclohydrolase FolE2, gene folE2 (BURPS1710b_A0841), UniProt Q3JKA4, EC 3.5.4.16
  GTP + H2O = 7,8-dihydroneopterin 3'-triphosphate + formate + H(+) [RHEA:17473]
  Evidence for the pathway: by sequence model
